RHEA:54748: L-firefly luciferin--CoA ligase

Enzyme classification: EC 6.2.1.52, L-firefly luciferin--CoA ligase
Equation: firefly L-luciferin + ATP + CoA = L-firefly luciferyl-CoA + AMP + diphosphate
Left side:
- firefly L-luciferin [ent-Photinus luciferin(1−)]: CHEBI:138329; formula C11H7N2O3S2, charge -1; SMILES O=C([O-])[C@@H]1CSC(c2nc3ccc(O)cc3s2)=N1
- ATP [ATP(4−)]: CHEBI:30616; formula C10H12N5O13P3, charge -4; SMILES Nc1ncnc2c1ncn2[C@@H]1O[C@H](COP(=O)([O-])OP(=O)([O-])OP(=O)([O-])[O-])[C@@H](O)[C@H]1O
- CoA [coenzyme A(4−)]: CHEBI:57287; formula C21H32N7O16P3S, charge -4; SMILES CC(C)(COP(=O)([O-])OP(=O)([O-])OC[C@H]1O[C@@H](n2cnc3c(N)ncnc32)[C@H](O)[C@@H]1OP(=O)([O-])[O-])[C@@H](O)C(=O)NCCC(=O)NCCS
Right side:
- L-firefly luciferyl-CoA [L-firefly luciferyl-CoA(4−)]: CHEBI:138328; formula C32H38N9O18P3S3, charge -4; SMILES CC(C)(COP(=O)([O-])OP(=O)([O-])OC[C@H]1O[C@@H](n2cnc3c(N)ncnc32)[C@H](O)[C@@H]1OP(=O)([O-])[O-])[C@@H](O)C(=O)NCCC(=O)NCCSC(=O)[C@@H]1CSC(c2nc3ccc(O)cc3s2)=N1
- AMP [adenosine 5'-monophosphate(2−)]: CHEBI:456215; formula C10H12N5O7P, charge -2; SMILES Nc1ncnc2c1ncn2[C@@H]1O[C@H](COP(=O)([O-])[O-])[C@@H](O)[C@H]1O
- diphosphate [diphosphate(3−)]: CHEBI:33019; formula HO7P2, charge -3; SMILES O=P([O-])([O-])OP(=O)([O-])O
Reaction SMILES (left to right): O=C([O-])[C@@H]1CSC(C2=NC3=C(C=C(O)C=C3)S2)=N1.NC1=NC=NC2=C1N=CN2[C@@H]1O[C@H](COP(=O)([O-])OP(=O)([O-])OP(=O)([O-])[O-])[C@@H](O)[C@H]1O.CC(C)(COP(=O)([O-])OP(=O)([O-])OC[C@H]1O[C@@H](N2C=NC3=C2N=CN=C3N)[C@H](O)[C@@H]1OP(=O)([O-])[O-])[C@@H](O)C(=O)NCCC(=O)NCCS>>CC(C)(COP(=O)([O-])OP(=O)([O-])OC[C@H]1O[C@@H](N2C=NC3=C2N=CN=C3N)[C@H](O)[C@@H]1OP(=O)([O-])[O-])[C@@H](O)C(=O)NCCC(=O)NCCSC(=O)[C@@H]1CSC(C2=NC3=C(C=C(O)C=C3)S2)=N1.NC1=NC=NC2=C1N=CN2[C@@H]1O[C@H](COP(=O)([O-])[O-])[C@@H](O)[C@H]1O.O=P([O-])([O-])OP(=O)([O-])O
Status: approved, chemically balanced.
Cross-references: MetaCyc RXN-18849; KEGG R11926
Specific form of: a carboxylate + ATP + CoA = an acyl-CoA + AMP + diphosphate (RHEA:24336)

Literature: PMID:20526507, PMID:15850783, PMID:14695520, PMID:28454735
